Pathway: tRNA modification
Organism: Salmonella agona (strain SL483)

Class: tRNA modification

Member: tRNA-cytidine(32) 2-sulfurtransferase, gene ttcA (SeAg_B1499), UniProt B5F5C0, EC 2.8.1.-
  cytidine(32) in tRNA + S-sulfanyl-L-cysteinyl-[cysteine desulfurase] + AH2 + ATP => 2-thiocytidine(32) in tRNA + L-cysteinyl-[cysteine desulfurase] + A + AMP + diphosphate + H(+) [RHEA:57048]
  Cofactors: Mg(2+), [4Fe-4S] cluster
  Location: Cytoplasm
  Function: Catalyzes the ATP-dependent 2-thiolation of cytidine in position 32 of tRNA, to form 2-thiocytidine (s(2)C32). The sulfur atoms are provided by the cysteine/cysteine desulfurase (IscS) system.
  Evidence for the pathway: by sequence model
